isoprene biosynthesis II (engineered)

Organisms with evidence: Pseudomonas simiae, Homo sapiens, Enterococcus faecalis, Clostridium kluyveri, Cupriavidus necator, Metallosphaera sedula, Escherichia coli str. K-12 substr. MG1655, Cereibacter sphaeroides, Clostridium acetobutylicum ATCC 824, Methylibium petroleiphilum PM1, Saccharomyces cerevisiae, Arabidopsis thaliana, Methanothermococcus thermolithotrophicus, Mycosarcoma maydis, Haloferax volcanii, Saccharolobus solfataricus, Thermoplasma acidophilum, Methanocaldococcus jannaschii, Methanosarcina mazei Go1, Saccharolobus shibatae, Halobacterium salinarum NRC-1, Populus alba
Source: MetaCyc

Reactions in order:
1. 2 acetyl-CoA <=> acetoacetyl-CoA + coenzyme A (EC 2.3.1.16, 2.3.1.9; ACETYL-COA-ACETYLTRANSFER-RXN)
   enzyme: acetyl-CoA C-acetyltransferase [Pseudomonas simiae], encoded by PS417_10515 (A0A1N7U0F8)
   enzyme: acetyl-CoA acetyltransferase [Homo sapiens], encoded by ACAT1 (P24752); activated by Na+ (allosteric), K+ (allosteric)
   enzyme: acetyl-CoA C-acetyltransferase [Enterococcus faecalis], encoded by mvaE (Q9FD70); inhibited by coenzyme A (competitive)
   enzyme: acetyl-CoA acetyltransferase [Clostridium kluyveri], encoded by thlA1 (A5N3I5); cofactors: L-selenomethionine
   enzyme: acetyl-CoA C-acetyltransferase, gene not recorded (protein acetyl-CoA C-acetyltransferase monomer)
   enzyme: acetyl-CoA acetyltransferase [Cupriavidus necator], encoded by phbA (H16_A1438)
   enzyme: acetyl-CoA C-acetyltransferase [Cupriavidus necator], encoded by bktB (H16_A1445)
   enzyme: acetoacetyl-CoA β-ketothiolase [Metallosphaera sedula], encoded by Msed_0656 (A4YEH9)
   enzyme: acetoacetyl-CoA thiolase, gene not recorded
   enzyme: acetyl-CoA acetyltransferase [Escherichia coli], encoded by atoB (b2224); inhibited by acetoacetyl-CoA; located in cytosol
   enzyme: acetyl-CoA acetyltransferase [Cereibacter sphaeroides], encoded by phaA (Q3IZW1)
   enzyme: acetyl-CoA acetyltransferase [Homo sapiens], encoded by ACAT2 (Q9BWD1)
   enzyme: acetyl-CoA acetyltransferase [Clostridium acetobutylicum], encoded by thl (CA_C2873); inhibited by iodoacetamide, 5,5'-dithio-bis-2-nitrobenzoate, coenzyme A (competitive), ATP, butanoyl-CoA; located in cytosol
   enzyme: acetyl-CoA C-acetyltransferase [Methylibium petroleiphilum PM1], encoded by Mpe_A3367 (A2SL81)
   enzyme: acetyl-CoA acetyltransferase [Saccharomyces cerevisiae], encoded by ERG10 (YPL028W); located in cytoplasm
   enzyme: acetyl-CoA acetyltransferase [Arabidopsis thaliana], encoded by AACT2, AACT1
   enzyme: acetyl-CoA acetyltransferase [Methanothermococcus thermolithotrophicus], encoded by mvaE (A0A384E138)
2. acetoacetyl-CoA + H2O + acetyl-CoA <=> H+ + coenzyme A + (S)-3-hydroxy-3-methylglutaryl-CoA (EC 2.3.3.10; HYDROXYMETHYLGLUTARYL-COA-SYNTHASE-RXN)
   enzyme: hydroxymethylglutaryl-CoA synthase [Homo sapiens], encoded by HMGCS1 (Q01581), HMGCS2 (P54868)
   enzyme: hydroxymethylglutaryl-CoA synthase [Enterococcus faecalis], encoded by mvaS (Q9FD71); cofactors: Mg2+
   enzyme: hydroxymethyl glutaryl-CoA synthase [Ustilago maydis], encoded by Hcs1 (UMAG_05362)
   enzyme: hydroxymethylglutaryl-CoA synthase [Saccharomyces cerevisiae], encoded by hmgS (YML126C); inhibited by Cd2+, 2-bromoacetyl CoA, acetoacetyl-CoA (competitive), (S)-3-hydroxy-3-methylglutaryl-CoA (competitive), phenylarsenious oxide, coenzyme A, N-ethylmaleimide, p-chloromercuribenzoate, arsenite
   enzyme: hydroxymethylglutaryl CoA synthase [Arabidopsis thaliana], encoded by BAP1 (At4g11820)
   enzyme: hydroxymethylglutaryl-CoA synthase [Haloferax volcanii], encoded by hmgB (HVO_2419)
   enzyme: hydroxymethylglutaryl-CoA synthase [Methanothermococcus thermolithotrophicus], encoded by hmgS (A0A384E143)
3. 2 H+ + 2 NADPH + (S)-3-hydroxy-3-methylglutaryl-CoA <=> 2 NADP+ + coenzyme A + (R)-mevalonate (EC 1.1.1.34; 1.1.1.34-RXN)
   enzyme: 3-hydroxy-3-methylglutaryl-coenzyme A reductase [Homo sapiens], encoded by HMGCR (P04035); inhibited by cholesterol
   enzyme: 3-hydroxy-3-methylglutaryl-CoA reductase [Saccharomyces cerevisiae], encoded by HMG1 (YML075C); inhibited by ergosterol; located in membrane
   enzyme: 3-hydroxy-3-methylglutaryl-coenzyme A reductase [Sulfolobus solfataricus], encoded by hmgA (SSO0531)
   enzyme: 3-hydroxy-3-methylglutaryl coenzyme A reductase [Arabidopsis thaliana], encoded by HMG1 (At1g76490)
   enzyme: hydroxymethylglutaryl-CoA reductase [Enterococcus faecalis], encoded by mvaE (Q9FD70); inhibited by fluvastatin (competitive)
   enzyme: 3-hydroxy-3methylglutary-CoA reductase [Saccharomyces cerevisiae], encoded by HMG2 (YLR450W); inhibited by ergosterol; located in membrane
   enzyme: 3-hydroxy-3methylglutary-CoA reductase [Thermoplasma acidophilum], encoded by mvaA (Q9C4N0)
   enzyme: 3-hydroxy-3methylglutary-CoA reductase [Haloferax volcanii], encoded by hmgA (HVO_2583)
   enzyme: 3-hydroxy-3methylglutary-CoA reductase [Methanothermococcus thermolithotrophicus], encoded by hmgA (A0A4V8GZY0)
4. (R)-mevalonate + ATP <=> H+ + (R)-5-phosphomevalonate + ADP (EC 2.7.1.36; MEVALONATE-KINASE-RXN)
   enzyme: mevalonate kinase [Methanocaldococcus jannaschii], encoded by mvk (MJ1087)
   enzyme: mevalonate kinase, gene not recorded
   enzyme: mevalonate kinase [Methanosarcina mazei], encoded by mvk (Q8PW39)
   enzyme: mevalonate kinase [Saccharomyces cerevisiae], encoded by ERG12 (YMR208W); located in cytoplasm
   enzyme: mevalonate kinase [Arabidopsis thaliana], encoded by MVK (At5g27450)
   enzyme: mevalonate kinase [Homo sapiens], encoded by MVK (Q03426); activated by (2E,6E)-farnesyl diphosphate (allosteric); inhibited by geranyl diphosphate
5. (R)-5-phosphomevalonate + ATP <=> (R)-mevalonate diphosphate + ADP (EC 2.7.4.2; PHOSPHOMEVALONATE-KINASE-RXN)
   enzyme: phosphomevalonate kinase, gene not recorded
   enzyme: phosphomevalonate kinase [Homo sapiens], encoded by PMVK (Q15126); located in peroxisomal lumen
   enzyme: phosphomevalonate kinase [Saccharomyces cerevisiae], encoded by ERG8 (YMR220W); located in cytoplasm
6. (R)-mevalonate diphosphate + ATP => isopentenyl diphosphate + CO2 + ADP + phosphate (EC 4.1.1.33; DIPHOSPHOMEVALONTE-DECARBOXYLASE-RXN)
   enzyme: mevalonate diphosphate decarboxylase [Arabidopsis thaliana], encoded by MVD1 (At2g38700)
   enzyme: mevalonate diphosphate decarboxylase [Saccharomyces cerevisiae], encoded by MVD1 (YNR043W)
   enzyme: diphosphomevalonate decarboxylase [Homo sapiens], encoded by MVD (P53602); inhibited by diphosphoglycolyl proline (competitive)
7. isopentenyl diphosphate <=> prenyl diphosphate (EC 5.3.3.2; IPPISOM-RXN)
   enzyme: IPP isomerase [Saccharomyces cerevisiae], encoded by IDI1 (YPL117C); located in cytoplasm
   enzyme: isopentenyl diphosphate isomerase [Arabidopsis thaliana], encoded by IPP2 (At3g02780), IPP1 (At5g16440)
   enzyme: isopentenyl-diphosphate delta-isomerase [Homo sapiens], encoded by IDI1 (Q13907); activated by Mg2+ (allosteric); located in peroxisome
   enzyme: isopentenyl-diphosphate Δ-isomerase [Escherichia coli], encoded by idi (b2889); cofactors: Zn2+, Mg2+; inhibited by bromohydrin of isopentenyl pyrophosphate, iodoacetamide; located in cytosol
   enzyme: isopentenyl-diphosphate delta-isomerase [Homo sapiens], encoded by IDI2 (Q9BXS1); located in peroxisome
   enzyme: isopentenyl-diphosphate δ-isomerase [Sulfolobus shibatae], encoded by fni (J5U23_00185); cofactors: Mg2+, FMN
   enzyme: isopentenyl pyrophosphate isomerase, gene not recorded
   enzyme: IPP isomerase [Halobacterium sp. NRC-1], encoded by idiA (A0A4D6GUU4)
   enzyme: IPP isomerase [Methanocaldococcus jannaschii], encoded by fni (MJ0862)
8. prenyl diphosphate => isoprene + diphosphate (EC 4.2.3.27; 4.2.3.27-RXN)
   enzyme: isoprene synthase [Populus alba], encoded by IspS (Q50L36); cofactors: Mg2+

Genes (42): PS417_10515, ACAT1, mvaE, thlA1, phbA, bktB, Msed_0656, atoB, phaA, ACAT2, thl, Mpe_A3367, ERG10, AACT2, AACT1, HMGCS1, HMGCS2, mvaS, Hcs1, hmgS, BAP1, hmgB, HMGCR, HMG1, hmgA, HMG2, mvaA, mvk, ERG12, MVK, PMVK, ERG8, MVD1, MVD, IDI1, IPP2, idi, IDI2, fni, IPP1, idiA, IspS

Identifier: PWY-7391
Synonyms: isoprenoid pathway; MVA pathway; isopentenyl diphosphate biosynthesis - mevalonate dependent
Pathway class: Hemiterpene Biosynthesis
Linked pathways: acetyl-CoA -> pyruvate decarboxylation to acetyl CoA I; (2E,6E)-farnesyl diphosphate -> phytosterol biosynthesis (plants) -> capsidiol biosynthesis -> cholesterol biosynthesis I
Expected taxonomic range: Archaea; Metazoa; Fungi; Bacteria; Viridiplantae
Expected taxonomic range: Archaea; Metazoa; Fungi; Bacteria; Viridiplantae
Key reactions: mevalonate diphosphate decarboxylase; 3-hydroxy-3methylglutary-CoA reductase
